Possible Homo sapiens genes, matched automatically to the figure's text: NMS, NMUR2, MST1, LATS1, LATS2, GAL, STAR

Caption: Schematic diagram for NMS regulates steroidogenesis, possibly via the NMUR2/YAP1/PPARGC1A pathway, in ovarian granulosa cells. NMS in GCs regulates steroidogenesis by affecting mitochondrial morphology, mitochondrial unfolded protein response, mitochondrial membrane potential, the activities of mitochondrial respiratory chain complexes, adenosine triphosphate level, and cellular reactive oxygen species production, which is possibly mediated through the NMUR2/YAP1/PPARGC1A pathway.
Paper: Neuromedin S Regulates Steroidogenesis through Maintaining Mitochondrial Morphology and Function via NMUR2 in Goat Ovarian Granulosa Cells. Xuan Sun, et al. Int J Mol Sci. 2022 Nov;23(21):13402. PMC9655409, F8
Pathway figure: Neuromedin S Regulates Steroidogenesis through Maintaining Mitochondrial Morphology and Function via NMUR2 in Goat Ovarian Granulosa Cells
